MNXR205841: reaction in the MetaNetX namespace

Reaction: PMF [side 1] + indole-3-propanoate [side 1] = PMF [side 2] + indole-3-propanoate [side 2]
Mass and charge balanced. Transport between compartments.
Compounds:
- PMF (MNXM01; mnx:PMF), H, charge 1, SMILES [H+]
- indole-3-propanoate (MNXM57347; chebi:82916), C11H10NO2, charge -1, SMILES O=C([O-])CCC1=CNC2=C1C=CC=C2

The same reaction in each source database:
- VMH IND3PPAt2r: h [extracellular] + Indole-3-propionate [extracellular] => h [cytosol] + Indole-3-propionate [cytosol]
